Reaction: N-acetylneuraminate (MNXM1106046) + phenol (MNXM320) = Phenyl-alpha-D-N-acetylneuraminic acid (MNXM168878) + H2O (WATER)
Not balanced or not checked.
Compounds:
- N-acetylneuraminate (MNXM1106046; chebi:35418), C11H18NO9, charge -1, SMILES CC(=O)N[C@H]1[C@H]([C@H](O)[C@H](O)CO)OC(O)(C(=O)[O-])C[C@@H]1O
- phenol (MNXM320; chebi:15882), C6H6O, charge 0, SMILES OC1=CC=CC=C1
- Phenyl-alpha-D-N-acetylneuraminic acid (MNXM168878; sabiorkM:28393)
- H2O (WATER; mnx:WATER), H2O, charge 0, SMILES [H]O[H]

The same reaction in each source database:
- SABIO-RK: H2O + Phenyl-alpha-D-N-acetylneuraminic acid = Phenol + N-Acetylneuraminate

Names: exo-alpha-sialidase
EC numbers: 3.2.1.18 (exo-alpha-sialidase)
Source identifiers: SABIO-RK 13118
MetaNetX MNXR131765
